PSMA3: innate immunity interactions
Curated in InnateDB. Organism: Homo sapiens.

- PML physically associates with PSMA3 (physical association). coimmunoprecipitation, epithelial cell, embryonic kidney cell line, PMID 21988832